Reaction: (4E,7E,10E,13E,16E,19E)-docosahexaenoylcarnitine [side 1] = (4E,7E,10E,13E,16E,19E)-docosahexaenoylcarnitine [side 2]
Mass and charge balanced. Transport between compartments.
Compounds:
- (4E,7E,10E,13E,16E,19E)-docosahexaenoylcarnitine (MNXM8437; chebi:134424), C29H47NO4, charge 0, SMILES CC/C=C/CC/C=C/C/C=C/CC/C=C/CC/C=C/CCC(=O)OC(CC(=O)[O-])C[N+](C)(C)C

The same reaction in each source database:
- BiGG: Clupanodonyl carnitine [mitochondrion] = Clupanodonyl carnitine [cytosol]
- VMH: clupanodonyl carnitine [cytosol] => clupanodonyl carnitine [mitochondrion]

Names: Transport into the mitochondria (carnitine)

Source identifiers: BiGG CLPNDCRNt, VMH CLPNDCRNt
MetaNetX MNXR96772
